CDP-diacylglycerol biosynthesis in Cucurbita moschata (Winter crookneck squash) (Cucurbita pepo var. moschata)

Class: Phospholipid metabolism

Sub-pathway: CDP-diacylglycerol from sn-glycerol 3-phosphate
Step 1 of 3: Glycerol-3-phosphate acyltransferase ATS11, chloroplastic, gene ATS1, UniProt Q9FEQ0, EC 2.3.1.15, 2.3.1.n5
  a fatty acyl-[ACP] + sn-glycerol 3-phosphate => a 1-acyl-sn-glycero-3-phosphate + holo-[ACP] [RHEA:42300]
  sn-glycerol 3-phosphate + an acyl-CoA => a 1-acyl-sn-glycero-3-phosphate + CoA [RHEA:15325]
  Location: Plastid, chloroplast stroma
  Evidence for the pathway: curator inference
Step 1 of 3: Glycerol-3-phosphate acyltransferase ATS12, chloroplastic, gene ATS1, UniProt P10349, EC 2.3.1.15, 2.3.1.n5
  a fatty acyl-[ACP] + sn-glycerol 3-phosphate => a 1-acyl-sn-glycero-3-phosphate + holo-[ACP] [RHEA:42300]
  sn-glycerol 3-phosphate + an acyl-CoA => a 1-acyl-sn-glycero-3-phosphate + CoA [RHEA:15325] PMID:14684887, PMID:9016814
  Location: Plastid, chloroplast stroma
  Evidence for the pathway: curator inference
